Reaction: NADP+ + D-Galactose 6-phosphate <-> H+ + NADPH + 6-Phospho-D-galactono-1,5-lactone (SABIO-RK)

Homo sapiens: glucose-6-phosphate dehydrogenase (EC 1.1.1.49).
  - D-Galactose 6-phosphate + NADP+ => 6-Phospho-D-galactono-1,5-lactone + H+ + NADPH; rate law Michaelis-Menten; pH 7.4, 37 °C; kcat 157 s^-1, Km(D-Galactose 6-phosphate) 0.01 ± 0.002 M, Km(NADP+) 2e-05 ± 1e-05 M, concentration(NADP+) 1e-05 to 0.0001 M, Vmax 0.0007667 mol s^-1 g^-1, kcat/Km(D-Galactose 6-phosphate) 1.57e+04 M^-1 s^-1, concentration(D-Galactose 6-phosphate) 0.0003 to 0.0015 M
Mus musculus: galactose 1-dehydrogenase (EC 1.1.1.48), H6pd (Q8CFX1). Source: Localization and characteristics of hexose 6-phosphate dehydrogenase (glucose dehydrogenase) (PMID 4169027).
  - NADP+ + D-Galactose 6-phosphate => NADPH + 6-Phospho-D-galactono-1,5-lactone + H+; tissue liver; pH 7.1, 37 °C; Km(D-Galactose 6-phosphate) 7e-06 M, concentration(NADP+) 0.0002 M
  - D-Galactose 6-phosphate + NADP+ => H+ + NADPH + 6-Phospho-D-galactono-1,5-lactone; tissue liver; pH 9.6, 37 °C; Km(D-Galactose 6-phosphate) 0.000504 M, concentration(NADP+) 0.0002 M
  - NADP+ + D-Galactose 6-phosphate => NADPH + 6-Phospho-D-galactono-1,5-lactone + H+; tissue liver; pH 7.1, 37 °C; Km(NADP+) 9e-06 M, concentration(D-Galactose 6-phosphate) 1e-05 M
  - NADP+ + D-Galactose 6-phosphate => 6-Phospho-D-galactono-1,5-lactone + H+ + NADPH; tissue liver; pH 9.6, 37 °C; concentration(D-Galactose 6-phosphate) 0.0006 M, Km(NADP+) 1.4e-05 M
Oncorhynchus mykiss: glucose-6-phosphate dehydrogenase (EC 1.1.1.49), G6PD (A5JNM0). Source: Glucose (hexose 6-phosphate) dehydrogenase in liver of rainbow trout (PMID 4397856).
  - NADP+ + D-Galactose 6-phosphate => 6-Phospho-D-galactono-1,5-lactone + NADPH; tissue liver; rate law Michaelis-Menten; pH 10, 25 °C; Km(D-Galactose 6-phosphate) 0.005 M, concentration(NADP+) 0.001 M, specific enz. activity 1.25e-07 katal l^-1
  - NADP+ + D-Galactose 6-phosphate => 6-Phospho-D-galactono-1,5-lactone + NADPH; tissue liver; rate law Michaelis-Menten; pH 7.5, 25 °C; concentration(NADP+) 0.001 M, Km(D-Galactose 6-phosphate) 4e-05 M, specific enz. activity 1.25e-07 katal l^-1
Rattus norvegicus: glucose 1-dehydrogenase (EC 1.1.1.47), H6pd (D4A7D7). Source: Hexose-6-phosphate dehydrogenase of rat liver microsomes. Isolation by affinity chromatography and properties (PMID 6801033).
  - NADP+ + D-Galactose 6-phosphate => NADPH + H+ + 6-Phospho-D-galactono-1,5-lactone; tissue liver; rate law Michaelis-Menten; pH 10, 22 °C; Km(D-Galactose 6-phosphate) 0.000167 M, Vmax 4.617e-05 katal g^-1, concentration(NADP+) 0.00017 M
  - NADP+ + D-Galactose 6-phosphate => NADPH + 6-Phospho-D-galactono-1,5-lactone + H+; tissue liver; rate law Michaelis-Menten; pH 7.2, 22 °C; Km(D-Galactose 6-phosphate) 1.6e-05 M, Vmax 1.617e-05 katal g^-1, concentration(NADP+) 0.00017 M